Type: protein
Organism: Severe acute respiratory syndrome-related coronavirus

Targets:
[this protein] ([this protein], Severe acute respiratory syndrome-related coronavirus) destabilizes MAVS (indirect). PMID 25135833
[this protein] ([this protein], Severe acute respiratory syndrome-related coronavirus) destabilizes TRAF3 (indirect). PMID 25135833
[this protein] ([this protein], Severe acute respiratory syndrome-related coronavirus) destabilizes TRAF6 (indirect). PMID 25135833

Regulator: 9b
Identifier: P59636
Protein name: ORF9b protein